Ligand: Cr1l
Organism: Mus musculus
Protein name: Complement component receptor 1-like protein

Receptors in cell-cell communication lists:
Cd55 (Complement decay-accelerating factor, GPI-anchored): listed by Baccin 2020; membrane ligand; curators' verdict: incorrect